MNXR107031: 2,3-dihydroxybenzoate:oxygen 2,3-oxidoreductase (decyclizing)

Reaction: 2 H(+) + 2-carboxy-cis,cis-muconate = 2,3-dihydroxybenzoate + O2
Mass and charge balanced.
Compounds:
- H(+) (MNXM1; mnx:PROTON), H, charge 1, SMILES [H+]
- 2-carboxy-cis,cis-muconate (MNXM4282; chebi:58114), C7H3O6, charge -3, SMILES O=C([O-])/C=C\C=C(C(=O)[O-])C(=O)[O-]
- 2,3-dihydroxybenzoate (MNXM455; chebi:36654), C7H5O4, charge -1, SMILES O=C([O-])C1=C(O)C(O)=CC=C1
- O2 (MNXM735438; chebi:15379), O2, charge 0, SMILES O=O
EC numbers: 1.13.11.28 (2,3-dihydroxybenzoate 2,3-dioxygenase)

The same reaction in each source database:
- KEGG R01506 (2,3-dihydroxybenzoate:oxygen 2,3-oxidoreductase (decyclizing)): 2,3-Dihydroxybenzoate + Oxygen <=> 2-Carboxy-cis,cis-muconate
- MetaCyc 1.13.11.28-RXN: dioxygen + 2,3-dihydroxybenzoate => 2 H+ + 2-carboxy-cis,cis-muconate
- Rhea 15369: 2,3-dihydroxybenzoate + O2 = 2-carboxy-cis,cis-muconate + 2 H(+)
- ModelSEED rxn01095 (2,3-Dihydroxybenzoate:oxygen 2,3-oxidoreductase (decyclizing); 2,3-dihydroxybenzoate 2,3-dioxygenase; 2,3-dihydroxybenzoate 2,3-oxygenase; 2,3-dihydroxybenzoate:oxygen 2,3-oxidoreductase (decyclizing); R01506): O2 + 2,3-Dihydroxybenzoate = 2 H+ + 2-Carboxy-cis,cis-muconate
